Pathway figure: A model for the regulation of CEM neuron survival by the sex determination pathway and by ceh-30
Paper: The C. elegans protein CEH-30 protects male-specific neurons from apoptosis independently of the Bcl-2 homolog CED-9. Hillel T. Schwartz, et al. Genes Dev. 2007 Dec 1;21(23):3181-3194. PMC2081982, F3
Candidate Caenorhabditis elegans genes, from OCR of the figure and alias matching: tra-1, ceh-30, egl-1, fem-1, fem-3, tra-2, tra-3, her-1, sel-10

Caption: (A) A model for the regulation of CEM neuron survival by the sex determination pathway and by ceh-30. In the wild-type hermaphrodite, TRA-1 is active and binds an intronic regulatory site of ceh-30, preventing ceh-30 transcription and thereby preventing CEM survival. In the wild-type male, TRA-1 is inactive; ceh-30 is therefore expressed and protects the CEM neurons from programmed cell death. In a ceh-30 gain-of-function hermaphrodite, TRA-1 is active but is unable to bind the mutated regulatory site, so ceh-30 is expressed and protects the CEMs. In a ceh-30 loss-of-function male, ceh-30 is expressed but is nonfunctional and unable to protect the CEM neurons from programmed cell death. (B) ceh-30 acts as a genetic switch for CEM neuron survival: If ceh-30 is active, CEMs live; if ceh-30 is inactive, CEMs die. Normally, ceh-30 is active in males and inactive in hermaphrodites. (C) A representation of the sensitivity to programmed cell death controlled by ceh-30. In hermaphrodites, the CEM neurons express the killer gene egl-1, which promotes their deaths. In males, the CEM neurons have ceh-30 activity, which desensitizes these cells to programmed cell death by acting downstream from or in parallel to egl-1 and ced-9. Such a CEH-30-protected CEM neuron will live even when EGL-1 is expressed. (D) A model for the genetic pathway for the regulation of CEM neuron death by the determination of sexual identity. See text for details.
